A compound

[Properties]
* Formula: C17H16O6
* Exact mass: 316.0947
* Mol weight: 316.3053

This compound is Isobyakangelicol.
KEGG compound C16914
Also called: Anhydrobyakangelicin

[Cross-references]
* PubChem: 96023407
* ChEBI: 80792
